RABEP1 (Homo sapiens): relations recorded in PhosphoSitePlus

RABEP1 has its phosphorylation controlled by PRKD1 [PMID 16964243, 18669648, 19362540, 19413330, 19648646, 19651622 and 29 more].